1-(6-sulfo-alpha-D-quinovosyl)glycerol (cpd35525) in ModelSEED biochemistry

formula C9H17O10S, charge -1, mass 317.287; SMILES O=S(=O)([O-])C[C@H]1O[C@H](OC[C@H](O)CO)[C@H](O)[C@@H](O)[C@@H]1O; InChIKey JTXHNMDHGMNPEG-NZJLWHDDSA-M

Synonyms: 3-(6-sulfo-alpha-D-quinovosyl)-sn-glycerol; SQgro

MetaCyc CPD-19111

Formed in:
- H2O [inside] + ATP [inside] + 1-(6-sulfo-alpha-D-quinovosyl)glycerol [outside] => ADP [inside] + Phosphate [inside] + H+ [inside] + 1-(6-sulfo-alpha-D-quinovosyl)glycerol [inside] (rxn58387)
Consumed in:
- H2O + 1-(6-sulfo-alpha-D-quinovosyl)glycerol <=> Glycerol + sulfoquinovose (rxn47991)
- H2O + 1-(6-sulfo-alpha-D-quinovosyl)glycerol <=> Glycerol + 6-sulfo-alpha-D-quinovose (rxn59470)